# Dimetotiazine (INN)
KEGG drug D07854
Also called: Fonazine; Migristene (TN)

Properties
- Formula: C19H25N3O2S2
- Exact mass: 391.1388
- Mol weight: 391.56

Efficacy
- Antimigraine, Serotonin receptor antagonist, H1 receptor antagonist

Targets
- HTR2
- HRH1

Pathways of the targets
- Calcium signaling pathway (hsa04020)
- Neuroactive ligand-receptor interaction (hsa04080)

Interactions
- Drug interaction

Class
- Anti-allergic agent
- DG01557  Histamine receptor antagonist
- DG01482  Histamine receptor H1 antagonist

Classification
- Anatomical Therapeutic Chemical (ATC) classification > N NERVOUS SYSTEM > N02 ANALGESICS > N02C ANTIMIGRAINE PREPARATIONS > N02CX Other antimigraine preparations > N02CX05 Dimetotiazine
- Drug groups > Anti-allergic agent > DG01557  Histamine receptor antagonist > DG01482  Histamine receptor H1 antagonist > DG00843  Dimetotiazine
- Target-based classification of drugs > G Protein-coupled receptors > Rhodopsin family > Histamine > HRH1
- Target-based classification of drugs > G Protein-coupled receptors > Rhodopsin family > Serotonin > HTR2

Comment
- Phenothiazine derivative
- ATC code: N02CX05
- Chemical structure group: DG00843
- Product (DG00843): D01902<JP>

Cross-references
- CAS: 7456-24-8
- PubChem: 96024550
- LigandBox: D07854
- NIKKAJI: J8.938I
